Organism: Actinobacillus succinogenes (strain ATCC 55618 / DSM 22257 / CCUG 43843 / 130Z)

Sub-pathway: GMP from guanine
Step 1 of 1: Xanthine-guanine phosphoribosyltransferase, gene gpt (Asuc_0179), UniProt A6VKR2, EC 2.4.2.-, 2.4.2.22
  guanine + 5-phospho-alpha-D-ribose 1-diphosphate => GMP + diphosphate [RHEA:25424]
  xanthine + 5-phospho-alpha-D-ribose 1-diphosphate => XMP + diphosphate [RHEA:10800]
  hypoxanthine + 5-phospho-alpha-D-ribose 1-diphosphate => IMP + diphosphate [RHEA:17973]
  Cofactors: Mg(2+)
  Location: Cell inner membrane; Peripheral membrane protein
  Evidence for the pathway: by sequence model

Pathway: GMP biosynthesis via salvage pathway (purine metabolism) in Actinobacillus succinogenes (strain ATCC 55618 / DSM 22257 / CCUG 43843 / 130Z).
